Organism: Homo sapiens

Regulation collected from pathway and interaction resources:
ELMO1 (Engulfment and cell motility protein 1) acts on [this gene product] [HINT, Lit-BM-17, TCRcuration, Wang; PMID 12134158, 14737186, 21930703, 22331897, 32651375, 12829596, 23109003]
CRKL (Crk-like protein) activates [this gene product] [HPRD, Wang; PMID 12393632]
Signalling regulators without a cited paper, each activates [this gene product]: CRK, CSK, FGR, HCK, IL2, LYN [Wang]
AR (Androgen receptor) regulates transcription of [this gene product] [HTRIdb; PMID 20610535]
Binding partners, no direction known: CD247 [HPRD, Lit-BM-17, NetPath, SPIKE, Wang; PMID 12176041, 25241761]; KHDRBS2 [HuRI, IntAct; PMID 25416956, 32296183]; KRT40 [HuRI, IntAct; PMID 25416956, 32296183]; KRTAP10-8 [HuRI, IntAct; PMID 25416956, 32296183]; KRTAP5-9 [HuRI, IntAct; PMID 25416956, 32296183]; MDFI [HuRI, IntAct; PMID 25416956, 32296183]

Intercellular roles and location: ecm, intracellular
NetPath pathways: T Cell Receptor (TCR); Thymic stromal lymphopoietin (TSLP)
SignaLink pathways: T-cell receptor

Target: DOCK2
Identifier: Q92608
Protein name: Dedicator of cytokinesis protein 2